# Capreomycin Drug Metabolism Action Pathway (PW144441)

Organism: Homo sapiens
Category: Drug Action

## Compounds and other labels in the diagram
Capreomycin